A biochemical reaction

Equation
Pentalenene + 2 Reduced ferredoxin + 2 H+ + Oxygen <=> Pentalen-13-ol + 2 Oxidized ferredoxin + H2O

Compounds
  H2O (C00001, H2O)
  Oxygen (C00007, O2)
  H+ (C00080, H)
  Reduced ferredoxin (C00138)
  Oxidized ferredoxin (C00139)
  Pentalenene (C01841, C15H24)
  Pentalen-13-ol (C19938, C15H24O)

Substrate-product pairs
  Pentalenene / Pentalen-13-ol (RC00724)

The reaction described above: pentalenene,reduced ferredoxin:oxygen 13-oxidoreductase
KEGG reaction R09812

Enzymes
  pentalenene oxygenase (EC 1.14.15.32)
  Transferred to 1.14.15.32 (EC 1.14.13.133)

Comment
  the first step of two-step reaction (see R09814, R09812+R09813)

Cross-references
  RHEA: 31706
